PARL: pathway-derived functional interactions
Reactome functional interaction network. Organism: Homo sapiens.

PARL acts on [catalysis] SMDT1.
PARL is functionally linked, without direction, to [same complex] STOML2, YME1L1.